MNXR113822: palmitoyl-CoA:[protein]-L-cysteine S-palmitoyltransferase

Reaction: hexadecanoyl-CoA (MNXM1106160) + [Protein]-L-cysteine (MNXM73306) = S-Palmitoylprotein (MNXM12919) + CoA (MNXM727276)
Mass and charge balanced.
Compounds:
- hexadecanoyl-CoA (MNXM1106160; chebi:57379), C37H62N7O17P3S, charge -4, SMILES CCCCCCCCCCCCCCCC(=O)SCCNC(=O)CCNC(=O)[C@H](O)C(C)(C)COP(=O)([O-])OP(=O)([O-])OC[C@H]1O[C@@H](N2C=NC3=C2N=CN=C3N)[C@H](O)[C@@H]1OP(=O)([O-])[O-]
- [Protein]-L-cysteine (MNXM73306; keggC:C02743), C4H6N2O2S*2, charge 0, SMILES [*]NC(=O)[C@H](CS)NC([*])=O
- S-Palmitoylprotein (MNXM12919; chebi:80958), C20H36N2O3S*2, charge 0, SMILES [*]NC(=O)[C@H](CSC(=O)CCCCCCCCCCCCCCC)NC([*])=O
- CoA (MNXM727276; chebi:57287), C21H32N7O16P3S, charge -4, SMILES CC(C)(COP(=O)([O-])OP(=O)([O-])OC[C@H]1O[C@@H](N2C=NC3=C2N=CN=C3N)[C@H](O)[C@@H]1OP(=O)([O-])[O-])[C@@H](O)C(=O)NCCC(=O)NCCS
EC numbers: 2.3.1.225 (protein S-acyltransferase)

The same reaction in each source database:
- KEGG R10484 (palmitoyl-CoA:[protein]-L-cysteine S-palmitoyltransferase): Palmitoyl-CoA + [Protein]-L-cysteine <=> S-Palmitoylprotein + CoA
- ModelSEED rxn40272 (palmitoyl-CoA:[protein]-L-cysteine S-palmitoyltransferase): Palmitoyl-CoA + Protein L-cysteine = CoA + S-Palmitoylprotein
